carbon disulfide oxidation I (anaerobic) (MetaCyc pathway; reactions matched in BKMS-react)

- carbon disulfide hydrolase (EC 3.13.1.5); no enzyme assigned: carbon disulfide + H2O = carbonyl sulfide + hydrogen sulfide
   note: natural substrates
   ids: MetaCyc RXN-2189; BRENDA BR50720
- carbon disulfide hydrolase (EC 3.13.1.5); carbonyl sulfide hydrolase (EC 3.13.1.7); carbonic anhydrase (EC 4.2.1.1) [Homo sapiens CA12, CA13, CA14, CA1, CA2, CA3, CA4, CA5A, CA5B, CA6, CA7, CA9; Mus musculus Ca12, Ca13, Ca14, Ca15, Ca1, Ca2, Ca3, Ca4, Ca5a, Ca5b, Ca6, Ca7; Saccharomyces cerevisiae S288C NCE103; Escherichia coli K-12 can, cynT; Arabidopsis thaliana ACA1, ACA2, ACA3, ACA4, ACA5, ACA6, ACA7, ACA8, BCA1, BCA2, BCA3, BCA4; Bacillus subtilis subsp. subtilis str. 168 ytiB, yvdA]: carbonyl sulfide + H2O = CO2 + hydrogen sulfide
   note: natural substrates
   ids: MetaCyc RXN-1901; SABIO-RK 14362; BRENDA BR50721
Gene names in square brackets are Swiss-Prot proteins with that EC number.